Escherichia_coli_MG1655_HMOs (BioModels MODEL2405300001): genome-scale metabolic model of Escherichia coli
Description: This model was built with CarveMe version 1.5.1

The model has 2696 reactions, 1709 metabolites and 1643 genes. Metabolites by compartment: cytosol 908, periplasm 432, extracellular space 369.
The model assigns no subsystems; reactions are grouped by the KEGG pathway of their KEGG reaction, so a group may be only a fragment of its pathway.

Subsystems (reactions, genes):
- Transport reactions: 987, 596
- Reactions with no subsystem: 668, 482
- Exchange and demand reactions: 363, 0
- Purine metabolism: 89, 98
- Pyrimidine metabolism: 68, 59
- Arginine and proline metabolism: 37, 45
- Fatty acid degradation: 33, 7
- Glyoxylate and dicarboxylate metabolism: 29, 42
- Glycine, serine and threonine metabolism: 28, 39
- Pyruvate metabolism: 27, 56
- Alanine, aspartate and glutamate metabolism: 26, 39
- Cysteine and methionine metabolism: 26, 32
- Carbon fixation pathways in prokaryotes: 23, 33
- Fatty acid elongation: 23, 6
- Methane metabolism: 22, 34
- Amino sugar and nucleotide sugar metabolism: 20, 24
- Phenylalanine, tyrosine and tryptophan biosynthesis: 20, 24
- Nicotinate and nicotinamide metabolism: 19, 17
- Porphyrin and chlorophyll metabolism: 19, 21
- Fructose and mannose metabolism: 18, 19
- Propanoate metabolism: 17, 33
- Phenylalanine metabolism: 16, 22
- Pentose and glucuronate interconversions: 16, 24
- Pentose phosphate pathway: 15, 18
- Butanoate metabolism: 14, 27
- Valine, leucine and isoleucine biosynthesis: 14, 19
- Pantothenate and CoA biosynthesis: 14, 15
- Riboflavin metabolism: 13, 16
- Carbon fixation in photosynthetic organisms: 13, 19
- Glutathione metabolism: 13, 19
- Tyrosine metabolism: 12, 10
- Vitamin B6 metabolism: 12, 14
- Starch and sucrose metabolism: 12, 10
- One carbon pool by folate: 12, 12
- Benzoate degradation: 11, 11
- Terpenoid backbone biosynthesis: 11, 12
- Glycolysis / Gluconeogenesis: 11, 22
- Sulfur metabolism: 11, 23
- Histidine metabolism: 11, 8
- Galactose metabolism: 11, 20
- Lysine degradation: 9, 10
- Folate biosynthesis: 9, 14
- Ubiquinone and other terpenoid-quinone biosynthesis: 9, 13
- Valine, leucine and isoleucine degradation: 8, 6
- Lysine biosynthesis: 8, 14
- Ascorbate and aldarate metabolism: 8, 13
- Nitrogen metabolism: 8, 14
- beta-Alanine metabolism: 7, 7
- Tryptophan metabolism: 7, 7
- Citrate cycle (TCA cycle): 7, 13
- Glycerolipid metabolism: 7, 13
- D-Glutamine and D-glutamate metabolism: 7, 10
- Peptidoglycan biosynthesis: 6, 8
- Glycerophospholipid metabolism: 6, 5
- Thiamine metabolism: 5, 6
- Taurine and hypotaurine metabolism: 4, 7
- Styrene degradation: 4, 3
- Cyanoamino acid metabolism: 4, 6
- Inositol phosphate metabolism: 4, 4
- Fatty acid biosynthesis: 3, 8
- Biosynthesis of siderophore group nonribosomal peptides: 3, 4
- Butirosin and neomycin biosynthesis: 3, 8
- Streptomycin biosynthesis: 3, 8
- Glucosinolate biosynthesis: 3, 2
- Isoquinoline alkaloid biosynthesis: 2, 5
- Synthesis and degradation of ketone bodies: 2, 3
- Dioxin degradation: 2, 4
- Xylene degradation: 2, 4
- D-Alanine metabolism: 2, 6
- Aminobenzoate degradation: 2, 3
- Biosynthesis of unsaturated fatty acids: 2, 2
- Tropane, piperidine and pyridine alkaloid biosynthesis: 2, 6
- Novobiocin biosynthesis: 2, 5
- Tetracycline biosynthesis: 1, 4
- Aflatoxin biosynthesis: 1, 4
- C5-Branched dibasic acid metabolism: 1, 5
- Chloroalkane and chloroalkene degradation: 1, 1
- Atrazine degradation: 1, 2
- Biosynthesis of type II polyketide products: 1, 2
- Aminoacyl-tRNA biosynthesis: 1, 2
- Caprolactam degradation: 1, 1
- Lipoic acid metabolism: 1, 1
- Polycyclic aromatic hydrocarbon degradation: 1, 0
- Benzoxazinoid biosynthesis: 1, 2

Biomass reaction Biomass reaction: 0.000223 10-Formyltetrahydrofolate + 0.513689 L-Alanine + 0.000223 S-Adenosyl-L-methionine + 0.295792 L-Arginine + 0.241055 L-Asparagine + 0.241055 L-Aspartate + 54.1248 ATP + 0.005205 Calcium + 0.005205 Chloride + 0.000576 Coenzyme A + 0.0001 Co2+ + 0.133508 CTP + 0.000709 Copper + 0.09158 L-Cysteine + 0.026166 DATP + 0.027017 DCTP + 0.027017 DGTP + 0.026166 DTTP + 0.000223 Flavin adenine dinucleotide oxidized + 0.006715 Fe2+ + 0.007808 Iron (Fe3+) + 0.26316 L-Glutamine + 0.26316 L-Glutamate + 0.612638 Glycine + 0.215096 GTP + 48.6015 H2O + 0.094738 L-Histidine + 0.290529 L-Isoleucine + 0.195193 Potassium + 0.450531 L-Leucine + 0.343161 L-Lysine + 0.153686 L-Methionine + 0.008675 Magnesium + 0.000223 5,10-Methylenetetrahydrofolate + 0.000691 Manganese + 0.0001 Menaquinol 8 + 0.001831 Nicotinamide adenine dinucleotide + 0.000447 Nicotinamide adenine dinucleotide phosphate + 0.185265 L-Phenylalanine + 0.221055 L-Proline + 0.000223 Pyridoxal 5'-phosphate + 0.000223 Riboflavin C17H20N4O6 + 0.215792 L-Serine + 0.004338 Sulfate + 0.000223 5,6,7,8-Tetrahydrofolate + 0.000223 Thiamine diphosphate + 0.253687 L-Threonine + 0.056843 L-Tryptophan + 0.137896 L-Tyrosine + 0.1 Undecaprenyl-diphospho-N-acetylmuramoyl-(N-acetylglucosamine)-L-ala-D-glu-meso-2,6-diaminopimeloyl-D-ala-D-ala + 0.144104 UTP + 0.423162 L-Valine + 0.000341 Zinc => 53.95 ADP + 53.95 H+ + 53.9457 Phosphate + 0.773903 Diphosphate